excinuclease ABC subunit B (uvrB, PA3138)

Organism: Pseudomonas aeruginosa PAO1
Location: Cytoplasmic
General function: DNA metabolic process, DNA repair, nucleotide-excision repair, SOS response
Specific function: protein binding, hydrolase activity, ATP binding, DNA binding, excinuclease ABC activity

Gene Ontology:
Function: protein binding; hydrolase activity; ATP binding; DNA binding; excinuclease ABC activity
Process: DNA metabolic process; DNA repair; nucleotide-excision repair; SOS response